EC 1.8.1.11: asparagusate reductase (BRENDA)
Synonyms: asparagusate dehydrogenase, asparagusate reductase (NADH), asparagusate reductase (NADH2), asparagusic dehydrogenase, EC 1.6.4.7, NADH2:asparagusate oxidoreductase

Yanagawa, H. Asparagusate reductase (1987), Methods Enzymol., 143, 516-521.
Organisms: Asparagus officinalis
Protein: 2 asparagusate dehydrogenases with lipoyl dehydrogenase activity
Reaction and mechanism: 3-mercapto-2-mercaptomethylpropanoate + NAD+ = asparagusate + NADH + H+ (exhibits lipoyl dehydrogenase activity)
Natural substrates and products: asparagusate + NADH <=> dihydroasparagusate + NAD+ (essential component of pyruvate dehydrogenase complex)
Substrates and products: 2 ferricyanide + NADH -> 2 ferrocyanide + NAD+ + H+; asparagusic acid + NADH <=> dihydroasparagusate + NAD+; lipoic acid + NADH <=> dihydrolipoic acid + NAD+; NADH + H+ + potassium ferricyanide <=> NAD+ + potassium ferrocyanide
Cofactors: FAD (flavoprotein, approximately 1 mol of FAD per mol of protein); NADH (0.1 mM optimal concentration for maximal activity)
Inhibitors (-): NADH (above 0.1 mM)
KM: 0.8 mM for potassium ferricyanide (enzyme II); 0.9 mM for potassium ferricyanide (enzyme I); 3 mM for lipoic acid; 20 mM for asparagusic acid
Specific activity: 0.215 µmol/min/mg (enzyme/fraction II towards asparagusic acid); 0.425 µmol/min/mg (enzyme/fraction I towards asparagusic acid)
Source tissue: shoot
Molecular weight: 110000-111000 Da (enzyme I and II, sedimentation equilibrium); 112000 Da (enzyme I and II, gel filtration)
pH optimum: 5.25 (for K3Fe(CN)6 reduction); 5.9 (asparagusic and lipoic acid reduction)
Temperature optimum: 25 °C (assay at)
Thermal stability: 50 °C (5 min, activity completely retained); 50 °C (above, gradual loss of lipoyl dehydrogenase activity, complete loss at 90°C); 60-70 °C (5 min, 1.4-fold activation of asparagusate dehydrogenase activity)
Stability: EDTA ion stabilizes the enzyme; PO43- stabilizes the enzyme
Storage: -80°C, 67 mM sodium phosphate, pH 7.0, no loss of activity for at least 1 month; 4°C, 67 mM sodium phosphate, pH 7.0, very unstable
Purification: gel filtration, ion-exchange, ultracentrifugation, copurification of type I and II

Yanagawa, H. Asparagusate dehydrogenase and lipoyl deydrogenase from Asparagus (1979), Methods Enzymol., 62, 172-181.
Organisms: Asparagus officinalis
Protein: 2 asparagusate dehydrogenases with lipoyl dehydrogenase activity; etiolated or green, activity levels are higher in etiolated than in green shoots
Reaction and mechanism: 3-mercapto-2-mercaptomethylpropanoate + NAD+ = asparagusate + NADH + H+ (exhibits lipoyl dehydrogenase activity); 3-mercapto-2-mercaptomethylpropanoate + NAD+ = asparagusate + NADH + H+ (exhibits diaphorase activity)
Natural substrates and products: asparagusate + NADH <=> dihydroasparagusate + NAD+ (essential component of pyruvate dehydrogenase complex)
Substrates and products: 2 ferricyanide + NADH -> 2 ferrocyanide + NAD+ + H+; asparagusic acid + NADH <=> dihydroasparagusate + NAD+ (reverse reaction very slow); lipoic acid + NADH <=> dihydrolipoic acid + NAD+ (reverse reaction very slow); NADH + H+ + potassium ferricyanide <=> NAD+ + potassium ferrocyanide
Cofactors: FAD (flavoprotein, approximately 1 mol of FAD per mol of protein); NAD+ (up to 0.2 mM, stimulates the reduction activity if NADH concentration is 0.2 mM); NADH (no replacement of NADH by NADPH); NADH (0.1 mM optimal concentration for maximal activity)
Inhibitors (-): arsenite (low inhibition); asparagusic acid (inhibits lipoyl dehydrogenase activity); Hg2+ (inhibitory); iodoacetamide (low inhibition); inhibitors indicate an involvement of protein disulfide linkage or thiol group in the catalytic site; N-ethylmaleimide; NADH (above 0.1 mM); p-chloromercuribenzoic acid
KM: 0.8 mM for potassium ferricyanide (enzyme II); 0.9 mM for potassium ferricyanide (enzyme I); 3 mM for lipoic acid; 20 mM for asparagusic acid
Specific activity: 0.215 µmol/min/mg (enzyme/fraction II towards asparagusic acid); 0.425 µmol/min/mg (enzyme/fraction I towards asparagusic acid); 0.5464 µmol/min/mg (enzyme/fraction II towards lipoic acid); 1.082 µmol/min/mg (enzyme/fraction I towards lipoic acid)
Localisation: mitochondrion
Source tissue: shoot; shoot apex (around, higher levels than other regions)
Molecular weight: 110000-111000 Da (enzyme I and II, sedimentation equilibrium); 112000 Da (calculation of amino acid content); 112000 Da (enzyme I and II, gel filtration)
pH optimum: 5.25 (for K3Fe(CN)6 reduction); 5.9
Temperature optimum: 25 °C (assay at); 40-45 °C
Thermal stability: 50 °C (5 min, activity completely retained); 50 °C (above, gradual loss of lipoyl dehydrogenase activity, complete loss at 90°C); 60-70 °C (5 min, 1.4-fold activation of asparagusate dehydrogenase activity)
Stability: EDTA ion stabilizes the enzyme; PO43- stabilizes the enzyme
Storage: -80°C, 67 mM sodium phosphate, pH 7.0, no loss of activity for at least 1 month; 4°C, 67 mM sodium phosphate, pH 7.0, very unstable
Purification: gel filtration, ion-exchange, copurification of enzyme I and II

Yanagawa, H.; Egami, F. Asparagusate dehydrogenases and lipoyl dehydrogenase from Asparagus mitochondria. Physical, chemical, and enzymatic properties (1976), J. Biol. Chem., 251, 3637-3644.
Organisms: Asparagus officinalis
Protein: 2 asparagusate dehydrogenases with lipoyl dehydrogenase activity
Reaction and mechanism: 3-mercapto-2-mercaptomethylpropanoate + NAD+ = asparagusate + NADH + H+ (exhibits lipoyl dehydrogenase activity); 3-mercapto-2-mercaptomethylpropanoate + NAD+ = asparagusate + NADH + H+ (exhibits diaphorase activity)
Natural substrates and products: asparagusate + NADH <=> dihydroasparagusate + NAD+
Substrates and products: 2 ferricyanide + NADH -> 2 ferrocyanide + NAD+ + H+; asparagusic acid + NADH <=> dihydroasparagusate + NAD+ (reverse reaction very slow); lipoic acid + NADH <=> dihydrolipoic acid + NAD+ (reverse reaction very slow); NADH + H+ + potassium ferricyanide <=> NAD+ + potassium ferrocyanide
Cofactors: FAD (flavoprotein, approximately 1 mol of FAD per mol of protein); NAD+ (up to 0.2 mM, stimulates the reduction activity if NADH concentration is 0.2 mM); NADH (no replacement of NADH by NADPH); NADH (0.1 mM optimal concentration for maximal activity)
Activators (+): lecithin (drastic activation of lipoyl dehydrogenase activity, no activation of asparagusate dehydrogenase activity, enzyme II); NAD+ (reduction of lipoic acid is activated); Tween 80 (drastic activation of lipoyl dehydrogenase activity, no activation of asparagusate dehydrogenase activity, enzyme II)
Inhibitors (-): arsenite (low inhibition); asparagusic acid (inhibits lipoyl dehydrogenase activity); cetyltrimethyl ammonium bromide (affects lipoyl dehydrogenase activity); FAD (strongly inhibits the two reductase activities); Hg2+ (inhibitory); iodoacetamide (low inhibition); inhibitors indicate an involvement of protein disulfide linkage or thiol group in the catalytic site; N-ethylmaleimide; NADH (high concentrations, increase of inhibitory effect by addition of arsenite); p-chloromercuribenzoic acid
KM: 0.8 mM for potassium ferricyanide (enzyme II); 0.9 mM for potassium ferricyanide (enzyme I); 3 mM for lipoic acid; 3-3.3 mM for lipoate (enzyme I and II); 20 mM for asparagusic acid; 20-21.5 mM for Asparagusate (enzyme I and II)
Specific activity: 0.215 µmol/min/mg (enzyme/fraction II towards asparagusic acid); 0.425 µmol/min/mg (enzyme/fraction I towards asparagusic acid); 0.5464 µmol/min/mg (enzyme/fraction II towards lipoic acid); 1.082 µmol/min/mg (enzyme/fraction I towards lipoic acid)
Localisation: mitochondrion; soluble
Source tissue: shoot
Molecular weight: 110000-111000 Da (ultracentrifugation); 112000 Da (calculation of amino acid content); 112000 Da (enzyme I and II, gel filtration)
pH optimum: 5.25 (for K3Fe(CN)6 reduction); 5.9 (asparagusic and lipoic acid reduction)
Temperature optimum: 25 °C (assay at); 40-45 °C
Thermal stability: 50 °C (5 min, activity completely retained); 50 °C (above, gradual loss of lipoyl dehydrogenase activity, complete loss at 90°C); 60-70 °C (5 min, 1.4-fold activation of asparagusate dehydrogenase activity)
Purification: gel filtration, ion-exchange, ultracentrifugation, copurification of type I and II

Yanagawa, H.; Egami, F. Asparagusate dehydrogenases and lipoyl dehydrogenase from Asparagus mitochondria (1975), Biochim. Biophys. Acta, 384, 342-352.
Organisms: Asparagus officinalis
Protein: 2 asparagusate dehydrogenases with lipoyl dehydrogenase activity; etiolated
Natural substrates and products: asparagusate + NADH <=> dihydroasparagusate + NAD+ (participates in enzymatic pyruvate and alpha-ketoglutarate dehydrogenation)
Substrates and products: asparagusic acid + NADH <=> dihydroasparagusate + NAD+; lipoic acid + NADH <=> dihydrolipoic acid + NAD+
Activators (+): NAD+ (reduction of lipoic acid is activated); sodium dodecylsulfate (treatment of mitochondria with at 0.5% for 10-20 min, maximal solubilization of enzyme)
Inhibitors (-): asparagusic acid (inhibits lipoyl dehydrogenase activity); NAD+ (inactivator during asparagusic acid reduction); NADH
Specific activity: 0.064 µmol/min/mg (enzyme/fraction I towards asparagusic acid); 0.08323 µmol/min/mg (enzyme/fraction II towards asparagusic acid); 0.1631 µmol/min/mg (enzyme/fraction I towards lipoic acid); 0.213 µmol/min/mg (enzyme/fraction II towards lipoic acid)
Localisation: mitochondrion
Source tissue: shoot
pH optimum: 5.95 (assay at)
Temperature optimum: 25 °C (assay at)
Stability: EDTA ion stabilizes the enzyme; PO43- stabilizes the enzyme
Storage: -80°C, 67 mM sodium phosphate, pH 7.0, no loss of activity for at least 1 month; 4°C, 67 mM sodium phosphate, pH 7.0, very unstable, complete loss of activity in two weeks
Purification: SDS-extraction, gel filtration, ion-exchange